LMBRD1 (LMBR1 domain containing 1)
Signalling relations curated in SPIKE. Organism: Homo sapiens.

Upstream: MYC inhibits (-) LMBRD1 by transcription regulation. MYC putative target genes [Zeller 2006, PMID 17093053]